A compound

Properties
Formula: C19H30O
Exact mass: 274.2297
Mol weight: 274.44

Reactions
this compound + NAD+ <=> 3-Oxo-Delta5-steroid + NADH + H+ (R03176, EC 1.1.1.145)

This compound is 3beta-Hydroxy-Delta5-steroid.
KEGG compound C03836

Comment
Generic compound in reaction hierarchy

Cross-references
PubChem: 6576
ChEBI: 1722
NIKKAJI: J683.146J
